putative peptide transport system permease protein
KEGG ortholog K16916
Symbol: yydJ

Pathways:
ABC transporters (map02010)

Genes in model organisms:
Bacillus subtilis subsp. subtilis 168: yydJ
